Gemfibrozil
Mesocricetus auratus, Comparative Toxicogenomics Database, MeSH D015248

Interactions in context:
- Gemfibrozil binds to and results in increased activity of PPARA protein (PMID 20953357)
